Pathway figure: Fruit ripening: dynamics and integrated analysis of carotenoids and anthocyanins
Paper: Fruit ripening: dynamics and integrated analysis of carotenoids and anthocyanins. Leepica Kapoor, et al. BMC Plant Biol. 2022;22:27. PMC8750800, F4
Possible Homo sapiens genes, matched automatically to the figure's text: COP1, DET1

Caption: Biosynthesis and regulation of carotenoids. The red oval indicates the carotenoid biosynthetic pathway in the chromoplasts. The yellow arrows indicate the regulatory mechanisms initiated by ethylene and light which upregulate carotenoid biosynthesis. However, the ABA signaling mediated by PYL 9 inhibits lycopene accumulation
